EC 2.3.1.289: aureothin polyketide synthase system (BRENDA)
Reaction: 4-nitrobenzoyl-CoA + malonyl-CoA + 4 (S)-methylmalonyl-CoA + 4 NADPH + 4 H+ = demethylluteothin + 5 CO2 + 6 CoA + 4 NADP+ + 3 H2O
Class: Transferases > Acyltransferases > Transferring groups other than aminoacyl groups
Synonyms: aurABC, aureothin polyketide synthase complex

Protein in Streptomyces thioluteus: aurA (Q70KH8), aurB (Q70KH5), GCM10020221_01300 (Q70KH4) (Q70KH8 i.e. subunit AurA, Q70KH5 i.e. subunit AurB, Q70KH4 i.e. subunit AurC) [Sugimoto 2014, He 2003, He 2005, Traitcheva 2007, Busch 2009]
Substrates and products in Streptomyces thioluteus: 4-nitrobenzoyl-CoA + malonyl-CoA + 4 (S)-methylmalonyl-CoA + 4 NADPH + 4 H+ -> demethylluteothin + 5 CO2 + 6 CoA + 4 NADP+ + 3 H2O [He 2005, Busch 2009]
Function in Streptomyces thioluteus: physiological function (the aureothin biosynthetic gene cluster is composed of 4 modules and is encoded by three genes. The enzyme extends 4-nitrobenzoyl-CoA by 4 molecules of (S)-methylmalonyl-CoA and a single molecule of malonyl-CoA. The first module (encoded by aurA) is used twice in an iterative fashion, so that the five Claisen condensation reactions are catalysed by only four modules) [He 2003]; physiological function (heterologous expression of an engineered AurAB fusion protein. Inactivation the ketosynthase or acyl carrier domains of module 4 clearly result in a shutdown of polyketide biosynthesis. Module 4 is required for the biosynthesis of polyketide production, and, despite the apparently inactive AT4 domain, an iterative use of the entirety of module 3 seems not to take place) [He 2005]; physiological function (comparison of Stretomyces thiolueus aureothin and Streptomyces orinoci neoaureothin gene clusters and enzymes. In both cases individual polyketide synthase modules are used in an iterative fashion) [Traitcheva 2007]; physiological function (model of the itinerative action of polyketide synthase. The ACP-bound polyketide intermediate is transferred back to the ketosynthase domain on the opposite polyketide synthase strand. the AurA N-terminus is not involved in the iteration process) [Busch 2009]
Variants in Streptomyces thioluteus: synthesis (engineering of the modular (type I) Aur polyketide synthase into a synthase that generates luteoreticulin unsing genes from a single biosynthesis gene cluster to design the artificial pathway) [Sugimoto 2014]; construction of mutant protein complexes each lacking a critical PKS domain on subunit AurA domain for chain propagation [Busch 2009]
Cloning in Streptomyces thioluteus: expression of subunit AurA in Streptomyces lividans [Busch 2009]

Protein in Streptomyces thioluteus HKI-227: aurA (Q70KH8), aurB (Q70KH5), GCM10020221_01300 (Q70KH4) (Q70KH8 i.e. subunit AurA, Q70KH5 i.e. subunit AurB, Q70KH4 i.e. subunit AurC) [Sugimoto 2014, He 2003, He 2005, Traitcheva 2007, Busch 2009]
Substrates and products in Streptomyces thioluteus HKI-227: 4-nitrobenzoyl-CoA + malonyl-CoA + 4 (S)-methylmalonyl-CoA + 4 NADPH + 4 H+ -> demethylluteothin + 5 CO2 + 6 CoA + 4 NADP+ + 3 H2O [He 2005, Busch 2009]

References:
[Sugimoto 2014] Sugimoto, Y.; Ding, L.; Ishida, K.; Hertweck, C. Rational design of modular polyketide synthases morphing the aureothin pathway into a luteoreticulin assembly line (2014), Angew. Chem. Int. Ed. Engl., 53, 1560-1564 .
[He 2003] He, J.; Hertweck, C. Iteration as programmed event during polyketide assembly; molecular analysis of the aureothin biosynthesis gene cluster (2003), Chem. Biol., 10, 1225-1232 .
[He 2005] He, J.; Hertweck, C. Functional analysis of the aureothin iterative type I polyketide syntase (2005), ChemBioChem, 6, 908-912 .
[Traitcheva 2007] Traitcheva, N.; Jenke-Kodama, H.; He, J.; Dittmann, E.; Hertweck, C. Non-colinear polyketide biosynthesis in the aureothin and neoaureothin pathways An evolutionary perspective (2007), ChemBioChem, 8, 1841-1849 .
[Busch 2009] Busch, B.; Hertweck, C. Evolution of metabolic diversity in polyketide-derived pyrones Using the non-colinear aureothin assembly line as a model system (2009), Phytochemistry, 70, 1833-1840 .